Pathway: peptidoglycan biosynthesis
Organism: Chromohalobacter israelensis (strain ATCC BAA-138 / DSM 3043 / CIP 106854 / NCIMB 13768 / 1H11) (Chromohalobacter salexigens)

Class: Cell wall biogenesis

Member: D-alanine--D-alanine ligase, gene ddl (Csal_2188), UniProt Q1QVG9, EC 6.3.2.4
  2 D-alanine + ATP = D-alanyl-D-alanine + ADP + phosphate + H(+) [RHEA:11224]
  Cofactors: Mg(2+), Mn(2+)
  Location: Cytoplasm
  Function: Cell wall formation.
  Evidence for the pathway: by sequence model
Member: Phospho-N-acetylmuramoyl-pentapeptide-transferase, gene mraY (Csal_2193), UniProt Q1QVG4, EC 2.7.8.13
  UDP-N-acetyl-alpha-D-muramoyl-L-alanyl-gamma-D-glutamyl-meso-2,6-diaminopimeloyl-D-alanyl-D-alanine + di-trans,octa-cis-undecaprenyl phosphate = di-trans,octa-cis-undecaprenyl diphospho-N-acetyl-alpha-D-muramoyl-L-alanyl-D-glutamyl-meso-2,6-diaminopimeloyl-D-alanyl-D-alanine + UMP [RHEA:28386]
  Cofactors: Mg(2+)
  Location: Cell inner membrane; Multi-pass membrane protein
  Function: Catalyzes the initial step of the lipid cycle reactions in the biosynthesis of the cell wall peptidoglycan: transfers peptidoglycan precursor phospho-MurNAc-pentapeptide from UDP-MurNAc-pentapeptide onto the lipid carrier undecaprenyl phosphate, yielding undecaprenyl-pyrophosphoryl-MurNAc-pentapeptide, known as lipid I.
  Evidence for the pathway: by sequence model
Member: Biosynthetic peptidoglycan transglycosylase, gene mtgA (Csal_1016), UniProt Q1QYT5, EC 2.4.99.28
  [GlcNAc-(1->4)-Mur2Ac(oyl-L-Ala-gamma-D-Glu-L-Lys-D-Ala-D-Ala)](n)-di-trans,octa-cis-undecaprenyl diphosphate + beta-D-GlcNAc-(1->4)-Mur2Ac(oyl-L-Ala-gamma-D-Glu-L-Lys-D-Ala-D-Ala)-di-trans,octa-cis-undecaprenyl diphosphate = [GlcNAc-(1->4)-Mur2Ac(oyl-L-Ala-gamma-D-Glu-L-Lys-D-Ala-D-Ala)](n+1)-di-trans,octa-cis-undecaprenyl diphosphate + di-trans,octa-cis-undecaprenyl diphosphate + H(+) [RHEA:23708]
  Location: Cell inner membrane; Single-pass membrane protein
  Function: Peptidoglycan polymerase that catalyzes glycan chain elongation from lipid-linked precursors.
  Evidence for the pathway: by sequence model
Member: UDP-N-acetylmuramate--L-alanine ligase, gene murC (Csal_2189), UniProt Q1QVG8, EC 6.3.2.8
  UDP-N-acetyl-alpha-D-muramate + L-alanine + ATP = UDP-N-acetyl-alpha-D-muramoyl-L-alanine + ADP + phosphate + H(+) [RHEA:23372]
  Location: Cytoplasm
  Evidence for the pathway: by sequence model
Member: UDP-N-acetylmuramoylalanine--D-glutamate ligase, gene murD (Csal_2192), UniProt Q1QVG5, EC 6.3.2.9
  UDP-N-acetyl-alpha-D-muramoyl-L-alanine + D-glutamate + ATP = UDP-N-acetyl-alpha-D-muramoyl-L-alanyl-D-glutamate + ADP + phosphate + H(+) [RHEA:16429]
  Location: Cytoplasm
  Evidence for the pathway: by sequence model
Member: UDP-N-acetylglucosamine--N-acetylmuramyl-(pentapeptide) pyrophosphoryl-undecaprenol N-acetylglucosamine transferase, gene murG (Csal_2190), UniProt Q1QVG7, EC 2.4.1.227
  di-trans,octa-cis-undecaprenyl diphospho-N-acetyl-alpha-D-muramoyl-L-alanyl-D-glutamyl-meso-2,6-diaminopimeloyl-D-alanyl-D-alanine + UDP-N-acetyl-alpha-D-glucosamine = di-trans,octa-cis-undecaprenyl diphospho-[N-acetyl-alpha-D-glucosaminyl-(1->4)]-N-acetyl-alpha-D-muramoyl-L-alanyl-D-glutamyl-meso-2,6-diaminopimeloyl-D-alanyl-D-alanine + UDP + H(+) [RHEA:31227]
  Location: Cell inner membrane; Peripheral membrane protein; Cytoplasmic side
  Function: Cell wall formation. Catalyzes the transfer of a GlcNAc subunit on undecaprenyl-pyrophosphoryl-MurNAc-pentapeptide (lipid intermediate I) to form undecaprenyl-pyrophosphoryl-MurNAc-(pentapeptide)GlcNAc (lipid intermediate II).
  Evidence for the pathway: by sequence model
